Hypothetical mechanism of C60(OH)24-mediated cell protection from H2O2
Polyhydroxylated fullerene attenuates oxidative stress-induced apoptosis via a fortifying Nrf2-regulated cellular antioxidant defence system. Shefang Ye, et al. Int J Nanomedicine. 2014;9:2073-2087. PMC4010637, F8

A hypothetical mechanism of C60(OH)24-mediated cell protection from H2O2. Nrf2 is a transcription factor that regulates expression of many detoxification or antioxidant enzymes. It is plausible that C60(OH)24 transiently increases the intracellular level of ROS and/or activates p38 MAPK signaling pathway, which may possibly lead to facilitating the dissociation of Nrf2 from Keap. The resultant Nrf2/ARE activation induced phase II detoxification or antioxidant enzyme, thereby potentiating cellular defence capacity against H2O2-induced cell death.Abbreviations: ARE, antioxidant response element; H2O2, hydrogen peroxide; Keap, Kelch-like ECH-associated protein; MAPK, mitogen-activated protein kinases; Nrf2, nuclear factor erythroid 2-related factor 2; ROS, reactive oxygen species; NQO, quinone oxidoreductase; γ-GCS, glutamylcysteine synthetase.

Candidate Homo sapiens genes, from OCR of the figure and alias matching: MAPK14, MAPK12, MAPK13, MAPK11, MAPK3, MAPK8, MAPK1, MAPK10, MAPK9, HMOX1, KEAP1
